A KEGG ortholog group

## Pathways
- Ras signaling pathway (map04014)
- Rap1 signaling pathway (map04015)
- Calcium signaling pathway (map04020)
- cAMP signaling pathway (map04024)
- Neuroactive ligand-receptor interaction (map04080)
- Neuroactive ligand signaling (map04082)
- Circadian entrainment (map04713)
- Long-term potentiation (map04720)
- Glutamatergic synapse (map04724)
- Dopaminergic synapse (map04728)
- map04900 (map04900)
- Alzheimer disease (map05010)
- Amyotrophic lateral sclerosis (map05014)
- Spinocerebellar ataxia (map05017)
- Prion disease (map05020)
- Pathways of neurodegeneration - multiple diseases (map05022)
- Cocaine addiction (map05030)
- Amphetamine addiction (map05031)
- Nicotine addiction (map05033)
- Alcoholism (map05034)
- Systemic lupus erythematosus (map05322)

## Diseases
- Landau-Kleffner syndrome (H01514)
- Rolandic epilepsy, mental retardation, and speech dyspraxia (H01827)

## Functional classification
- KEGG Orthology (KO) > Brite Hierarchies > Protein families: signaling and cellular processes > Ion channels
- Ion channels > Ligand-gated channels > Glutamate (ionotropic)

Name of this ortholog: glutamate receptor ionotropic, NMDA 2A
KEGG ortholog K05209
Symbol: GRIN2A

## Genes in model organisms
- Homo sapiens (human): GRIN2A
- Mus musculus (house mouse): Grin2a
- Rattus norvegicus (rat): Grin2a
- Danio rerio (zebrafish): grin2aa, grin2ab

## Cross-references
- GO: 0004972 0005234
- TC: 1.A.10.1.6

## References
- Ishii T et al. Molecular characterization of the family of the N-methyl-D-aspartate receptor subunits. J Biol Chem 268:2836-43 (1993) PMID:8428958
